A KEGG module

Required orthologs, block by block
1) complex of [type VI secretion system protein ImpA (impA, K11902) or type VI secretion system protein VasJ (vasJ, K11910) or type VI secretion system protein VasL (vasL, K11911)] + type VI secretion system protein ImpB (impB, K11901) + type VI secretion system protein ImpC (impC, K11900) + type VI secretion system secreted protein Hcp (hcp, K11903) + [type VI secretion system protein ImpF (impF, K11897) or type VI secretion system protein (K11905) or type VI secretion system lysozyme-related protein (hsiF3, K11919)] + type VI secretion system protein ImpG (impG, vasA, K11896) + type VI secretion system protein ImpH (impH, vasB, K11895) + type VI secretion system protein VasG (vasG, clpV, K11907) + type VI secretion system secreted protein VgrG (vgrG, K11904) + type VI secretion system protein VasD (vasD, lip, K11906) + type VI secretion system protein ImpJ (impJ, vasE, K11893) + type VI secretion system protein ImpK (impK, ompA, K11892) + type VI secretion system protein ImpL (impL, vasK, K11891)

Logical definition
(K11902,K11910,K11911)+K11901+K11900+K11903+(K11897,K11905,K11919)+K11896+K11895+K11907+K11904+K11906+K11893+K11892+K11891

Name of this module: Type VI secretion system
KEGG module M00334
Class: Structural complex > Environmental information processing > Bacterial secretion system
This entry has been withdrawn from the current release.

Pathways
- Bacterial secretion system (map03070)

Comment
- Substrate: Effector proteins

References
- Filloux A et al. The bacterial type VI secretion machine: yet another player for protein transport across membranes. Microbiology 154:1570-83 (2008) doi:10.1099/mic.0.2008/016840-0
- Leiman PG et al. Type VI secretion apparatus and phage tail-associated protein complexes share a common evolutionary origin. Proc Natl Acad Sci U S A 106:4154-9 (2009) doi:10.1073/pnas.0813360106
- Pukatzki S et al. The type VI secretion system: translocation of effectors and effector-domains. Curr Opin Microbiol 12:11-7 (2009) doi:10.1016/j.mib.2008.11.010
- Coulthurst SJ. The Type VI secretion system - a widespread and versatile cell targeting system. Res Microbiol 164:640-54 (2013) PMID:23542428 [definition]
